Organism: Homo sapiens
Source: HGNC, functional category of intercellular communication
Parent category: cell surface ligand

Members (13):
SEMA4A, SEMA4B, SEMA4C, SEMA4D, SEMA4F, SEMA4G, SEMA5A, SEMA5B, SEMA6A, SEMA6B, SEMA6C, SEMA6D, SEMA7A

Category: semaphorin